A biochemical reaction

Equation
3-Fluorocyclohexadiene-cis,cis-1,2-diol-1-carboxylate + NAD+ <=> 3-Fluorocatechol + NADH + CO2 + H+

Compounds
  NAD+ (C00003, C21H28N7O14P2)
  NADH (C00004, C21H29N7O14P2)
  CO2 (C00011, CO2)
  H+ (C00080, H)
  3-Fluorocatechol (C16472, C6H5FO2)
  3-Fluorocyclohexadiene-cis,cis-1,2-diol-1-carboxylate (C16478, C7H7FO4)

Substrate-product pairs
  NAD+ / NADH (RC00001)
  3-Fluorocatechol / 3-Fluorocyclohexadiene-cis,cis-1,2-diol-1-carboxylate (RC01326)

Pathways
  Fluorobenzoate degradation (map00364)
  Microbial metabolism in diverse environments (map01120)

Name of this reaction: 3-fluorocyclohexadiene-cis,cis-1,2-diol-1-carboxylate:NAD+oxidoreductase (decarboxylating)
KEGG reaction R08111

Enzymes
  1,6-dihydroxycyclohexa-2,4-diene-1-carboxylate dehydrogenase (EC 1.3.1.25)

Orthologs
  dihydroxycyclohexadiene carboxylate dehydrogenase (benD-xylL, K05783)
